Reaction: Guanidine <-> Guanidine (SABIO-RK)

Rattus norvegicus: enzyme, Slc22a1 (Q63089). Source: Interaction of cations, anions, and weak base quinine with rat renal cation transporter rOCT2 compared with rOCT1 (PMID 11502595).
  - Guanidine => Guanidine; tissue kidney
Rattus norvegicus: enzyme, Slc22a2 (Q9R0W2). Source: Interaction of cations, anions, and weak base quinine with rat renal cation transporter rOCT2 compared with rOCT1 (PMID 11502595).
  - Guanidine => Guanidine; tissue kidney